Pathway figure: Predicted network linking pancreatic cancer miRNA markers, known pancreatic cancer genetic lesions, and DAMPs
Paper: Sweating the Small Stuff: MicroRNAs and Genetic Changes Define Pancreatic Cancer. Siuwah Tang, et al. Pancreas. ;42(5):740-759. PMC4086428, F4
Possible Homo sapiens genes, matched automatically to the figure's text: KRAS, HMGB1, S100B, SMAD4, BRCA1, BCL2, ZEB2, ZEB1, BRCA2

Caption: Predicted network linking pancreatic cancer miRNA markers, known pancreatic cancer genetic lesions, and DAMPs. miR-21, miR-155, and miR-200 family members are connected to known genetic lesions found in pancreatic cancers including mutant K-ras, BRCA1, TGF[beta], and DAMPs (HMGB1) and DAMP-receptors (RAGE) as well as the p53 pathway. Note that the role played by c-myc in apoptosis regulation is paradoxical; under some conditions, c-myc promotes proliferation, and under other condition c-myc promotes apoptosis.221 c-myc is crucial for apoptosis and requires p53 to activate apoptosis.
